UDP-N-acetyl-alpha-D-glucosamine biosynthesis in Dichelobacter nodosus (strain VCS1703A)

Class: Nucleotide-sugar biosynthesis

Sub-pathway: N-acetyl-alpha-D-glucosamine 1-phosphate from alpha-D-glucosamine 6-phosphate (route II)
Step 2 of 2: Bifunctional protein GlmU, gene glmU (DNO_1140), UniProt A5EXL2, EC 2.7.7.23, 2.3.1.157
  alpha-D-glucosamine 1-phosphate + acetyl-CoA = N-acetyl-alpha-D-glucosamine 1-phosphate + CoA + H(+) [RHEA:13725]
  N-acetyl-alpha-D-glucosamine 1-phosphate + UTP + H(+) = UDP-N-acetyl-alpha-D-glucosamine + diphosphate [RHEA:13509]
  Cofactors: Mg(2+)
  Location: Cytoplasm
  Function: Catalyzes the last two sequential reactions in the de novo biosynthetic pathway for UDP-N-acetylglucosamine (UDP-GlcNAc). The C-terminal domain catalyzes the transfer of acetyl group from acetyl coenzyme A to glucosamine-1-phosphate (GlcN-1-P) to produce N-acetylglucosamine-1-phosphate (GlcNAc-1-P), which is converted into UDP-GlcNAc by the transfer of uridine 5-monophosphate (from uridine 5-triphosphate), a reaction catalyzed by the N-terminal domain.
  Evidence for the pathway: by sequence model

Sub-pathway: UDP-N-acetyl-alpha-D-glucosamine from N-acetyl-alpha-D-glucosamine 1-phosphate
Step 1 of 1: Bifunctional protein GlmU, gene glmU (DNO_1140), UniProt A5EXL2, EC 2.7.7.23, 2.3.1.157
  alpha-D-glucosamine 1-phosphate + acetyl-CoA = N-acetyl-alpha-D-glucosamine 1-phosphate + CoA + H(+) [RHEA:13725]
  N-acetyl-alpha-D-glucosamine 1-phosphate + UTP + H(+) = UDP-N-acetyl-alpha-D-glucosamine + diphosphate [RHEA:13509]
  Cofactors: Mg(2+)
  Location: Cytoplasm
  Function: Catalyzes the last two sequential reactions in the de novo biosynthetic pathway for UDP-N-acetylglucosamine (UDP-GlcNAc). The C-terminal domain catalyzes the transfer of acetyl group from acetyl coenzyme A to glucosamine-1-phosphate (GlcN-1-P) to produce N-acetylglucosamine-1-phosphate (GlcNAc-1-P), which is converted into UDP-GlcNAc by the transfer of uridine 5-monophosphate (from uridine 5-triphosphate), a reaction catalyzed by the N-terminal domain.
  Evidence for the pathway: by sequence model
